3-methoxyacetaminophen
Mus musculus, Comparative Toxicogenomics Database, MeSH C042796

Effects on cell and tissue processes:
- [Guanabenz results in decreased response to paracetamol] which results in increased abundance of 3-methoxyacetaminophen, in Plasma (PMID 31524377)
